Regulon: FdsR regulon
Organism: Burkholderia glumae BGR1
Source: RegPrecise 3
Regulator type: Transcription factor
Regulation mode: repressor (activator)
Size: 5 genes in 2 operons
Method: comparative genomics reconstruction; positions are relative to the first gene's start codon
Biological process: Formate oxydation
Effector: Formate
Regulator family: ModE
Regulator locus tag: bglu_1g08610
Regulog: FdsR - Burkholderia

Regulated operons:
Operon fdsG-fdsB-fdsA-fdsD
  Site: TTATGCAACCTCATTTCTTAT at -127 (score 5.3)
  fdsG (bglu_1g08600): NAD-dependent formate dehydrogenase (EC 1.2.1.2), gamma subunit
  fdsB (bglu_1g08590): NAD-dependent formate dehydrogenase (EC 1.2.1.2), beta subunit
  fdsA (bglu_1g08580): NAD-dependent formate dehydrogenase (EC 1.2.1.2), alpha subunit
  fdsD (bglu_1g08570): NAD-dependent formate dehydrogenase (EC 1.2.1.2), delta subunit
Operon fdsR
  Site: ATAAGAAATGAGGTTGCATAA at -21 (score 5.3)
  fdsR (bglu_1g08610): Formate dehydrogenase transcriptional regulator FdsR, ModE family
